Transcription factor: Satb1 (special AT-rich sequence binding protein 1)
Species: Mus musculus
Database: TRRUST v2
Content: regulatory links found by sentence-based text mining and checked by hand

Activated targets (4):
- Bcl2 (B cell leukemia/lymphoma 2): PMID 23762260
- Il4 (interleukin 4): PMID 21799768
- Spi1 (Spi-1 proto-oncogene): PMID 17694175
- Nes (nestin): PMID 23762260

Repressed targets (1):
- Nanog (Nanog homeobox): PMID 23762260

Targets, direction not stated (1):
- Cr2 (complement receptor 2): PMID 19487031
